UMP biosynthesis via de novo pathway in Enterococcus faecalis (strain ATCC 47077 / OG1RF)

Class: Pyrimidine metabolism

Sub-pathway: orotate from (S)-dihydroorotate (NAD(+) route)
Step 1 of 1: Dihydroorotate dehydrogenase B (NAD(+)), catalytic subunit, gene pyrDB (OG1RF_11425), UniProt F2MMN9, EC 1.3.1.14
  (S)-dihydroorotate + NAD(+) = orotate + NADH + H(+) [RHEA:13513]
  Cofactors: FMN
  Location: Cytoplasm
  Function: Catalyzes the conversion of dihydroorotate to orotate with NAD(+) as electron acceptor.
Step 1 of 1: Dihydroorotate dehydrogenase B (NAD(+)), electron transfer subunit, gene pyrK (OG1RF_11426), UniProt F2MMP0
  Cofactors: [2Fe-2S] cluster, FAD
  Function: Responsible for channeling the electrons from the oxidation of dihydroorotate from the FMN redox center in the PyrD type B subunit to the ultimate electron acceptor NAD(+).

Sub-pathway: UMP from orotate
Step 1 of 2: Orotate phosphoribosyltransferase, gene pyrE (OG1RF_11423), UniProt F2MMN7, EC 2.4.2.10
  orotidine 5'-phosphate + diphosphate = orotate + 5-phospho-alpha-D-ribose 1-diphosphate [RHEA:10380]
  Cofactors: Mg(2+)
  Function: Catalyzes the transfer of a ribosyl phosphate group from 5-phosphoribose 1-diphosphate to orotate, leading to the formation of orotidine monophosphate (OMP).
  Evidence for the pathway: by sequence model
